Class: catalytic receptor

Ligands:
- compound 7 [PMID: 31381331] (inhibitor, inhibition; pKi 7.7; human; PMID 31381331)

Target: integrin, beta 1 subunit (fibronectin receptor, beta polypeptide, antigen CD29 includes MDF2, MSK12)
Family: Integrins
Genes: human ITGB1; mouse Itgb1; rat Itgb1